Organism: Homo sapiens
Source: CORUM
Cell line: Jurkat cells
Purification: coimmunoprecipitation
Reference: PMID 12504004

Subunits (3):
- WIPF1 (WAS/WASL interacting protein family member 1): WAS/WASL-interacting protein family member 1
- WAS (WASP actin nucleation promoting factor): Actin nucleation-promoting factor WAS
- CRKL (CRK like proto-oncogene, adaptor protein): Crk-like protein

Complex: CRKL-WAS-WIPF1 complex
In unstimulated cells CrkL,WIP, and WASP exist as a preformed complex. TCR ligation results in the formation of a ZAP-70-CrkL-WIP-WASP complex, which is recruited to lipid rafts and the immunological synapse.
Synonyms: CRKL-WIPF1-WAS complex; -WIP-WASP complex
Functions: intracellular signal transduction
